aspirin blocks signaling pathway involved in platelet activation

Organism: Homo sapiens
Source: BioCarta (as imported by the Pathway Interaction Database) sppapathway

Outcomes:
- vasoconstriction: activators (+): Thromboxin A2

Steps (the source gives no order; links and order are inferred where one step's product is used by another):

1.
Inputs: PAR1/PAR4/G-alpha-I/G-beta/G-gamma
Outputs: PAR1/PAR4/G-alpha-I/G-beta/G-gamma {active}
Catalysed by: thrombofort (F2) [extracellular region]
Where:
  PAR1/PAR4/G-alpha-I/G-beta/G-gamma = complex of G-gamma (GNGT1), PAR1 (F2R), G-alpha-I (GNAI1), PAR4 (F2RL3), G-beta (GNB1)
  PAR1/PAR4/G-alpha-I/G-beta/G-gamma {active} = complex of G-gamma (GNGT1), PAR1 (F2R), G-alpha-I (GNAI1), PAR4 (F2RL3), G-beta (GNB1)
Next: step 2, step 8

2.
Inputs: RAS (HRAS) + gtp
Outputs: RAS (HRAS) {active} + guanosine diphosphate
Catalysed by: PAR1/PAR4/G-alpha-I/G-beta/G-gamma {active}
Next: step 3

3.
Inputs: RAF1
Outputs: RAF1 {active}
Catalysed by: RAS (HRAS) {active}
Next: step 4

4.
Inputs: MEK1 (MAP2K1)
Outputs: MEK1 (MAP2K1) {active}
Catalysed by: RAF1 {active}
Next: step 5

5.
Inputs: ERK1 (MAPK3) + ERK2 (MAPK1)
Outputs: ERK2 (MAPK1) {active} + ERK1 (MAPK3) {active}
Catalysed by: MEK1 (MAP2K1) {active}
Next: step 6, step 7

6.
Inputs: PLA2IVA (PLA2G4A)
Outputs: PLA2IVA (PLA2G4A) {active}
Catalysed by: ERK2 (MAPK1) {active}
Next: step 12

7.
Inputs: PLA2IVA (PLA2G4A)
Outputs: PLA2IVA (PLA2G4A) {active}
Catalysed by: ERK1 (MAPK3) {active}
Next: step 12

8.
Inputs: phosphatidylinositol phospholipase c, pi-plc (PLCB1)
Outputs: phosphatidylinositol phospholipase c, pi-plc (PLCB1) {active}
Catalysed by: PAR1/PAR4/G-alpha-I/G-beta/G-gamma {active}
Next: step 9

9.
Inputs: PIP2
Outputs: IP3 + DAG
Catalysed by: phosphatidylinositol phospholipase c, pi-plc (PLCB1) {active}
Next: step 10, step 16

10. Transport
Inputs: calcium [endoplasmic reticulum]
Outputs: calcium [cytoplasm]
Catalysed by: IP3
Next: step 11

11.
Inputs: PLA2IVA (PLA2G4A)
Outputs: PLA2IVA (PLA2G4A) {active}
Catalysed by: calcium [cytoplasm]
Next: step 12

12. Transport
Inputs: arachidonic acid [endoplasmic reticulum]
Outputs: arachidonic acid [cytoplasm]
Catalysed by: PLA2IVA (PLA2G4A) {active}
Next: step 13

13.
Inputs: arachidonic acid [cytoplasm]
Outputs: prostaglandin g2
Catalysed by: prostaglandin g/h synthase (PTGS1)
Next: step 14

14.
Inputs: prostaglandin g2
Outputs: Thromboxin A2 [cytoplasm]
Catalysed by: (5z,13e)-(15s)-9alpha,11alpha-epidioxy-15-hydroxyprosta-5,13-dienoate thromboxane-a2-isomerase (TBXAS1)
Next: step 15, vasoconstriction

15. Transport
Inputs: Thromboxin A2 [cytoplasm]
Outputs: Thromboxin A2 [extracellular region]

16.
Inputs: PKC
Outputs: PKC {active}
Catalysed by: DAG | IP3
Where:
  PKC = any of PKC-alpha (PRKCA), PKC-beta (PRKCB)
  PKC {active} = any of PKC-alpha (PRKCA), PKC-beta (PRKCB)

17.
Inputs: prostaglandin g/h synthase (PTGS1)
Outputs: prostaglandin g/h synthase (PTGS1) {inactive}
Catalysed by: aspirin

Participating genes (17): F2, F2R, F2RL3, GNAI1, GNB1, GNGT1, HRAS, MAP2K1, MAPK1, MAPK3, PLA2G4A, PLCB1, PRKCA, PRKCB, PTGS1, RAF1, TBXAS1